perfluorooctane sulfonic acid
Sus scrofa, Comparative Toxicogenomics Database, MeSH C076994

Effects on cell and tissue processes:
- perfluorooctane sulfonic acid results in increased cell death, in Oocytes (PMID 27233358)
- perfluorooctane sulfonic acid results in decreased oocyte maturation, in Oocytes (PMID 27233358)
